4-amino-4-deoxy-alpha-L-arabinose undecaprenyl phosphate biosynthesis in Wigglesworthia glossinidia brevipalpis

Class: Glycolipid biosynthesis

Sub-pathway: 4-amino-4-deoxy-alpha-L-arabinose undecaprenyl phosphate from UDP-4-deoxy-4-formamido-beta-L-arabinose and undecaprenyl phosphate
Step 1 of 2: Undecaprenyl-phosphate 4-deoxy-4-formamido-L-arabinose transferase, gene arnC (WIGBR1590), UniProt Q8D342, EC 2.4.2.53
  UDP-4-deoxy-4-formamido-beta-L-arabinose + di-trans,octa-cis-undecaprenyl phosphate = 4-deoxy-4-formamido-alpha-L-arabinopyranosyl di-trans,octa-cis-undecaprenyl phosphate + UDP [RHEA:27722]
  Location: Cell membrane; Multi-pass membrane protein
  Function: Catalyzes the transfer of 4-deoxy-4-formamido-L-arabinose from UDP to undecaprenyl phosphate. The modified arabinose is attached to lipid A and is required for resistance to polymyxin and cationic antimicrobial peptides.
  Evidence for the pathway: by sequence model
Step 2 of 2: Probable 4-deoxy-4-formamido-L-arabinose-phosphoundecaprenol deformylase ArnD, gene arnD (WIGBR1610), UniProt Q8D340, EC 3.5.1.n3
  4-deoxy-4-formamido-alpha-L-arabinopyranosyl di-trans,octa-cis-undecaprenyl phosphate + H2O = 4-amino-4-deoxy-alpha-L-arabinopyranosyl di-trans,octa-cis-undecaprenyl phosphate + formate [RHEA:27734]
  Evidence for the pathway: by sequence model
